# HspR regulon

Organism: Corynebacterium amycolatum SK46
Source: RegPrecise 3
Regulator type: Transcription factor
Regulation mode: repressor
Size: 5 genes in 2 operons
Method: comparative genomics reconstruction; positions are relative to the first gene's start codon

Regulated operons:
Operon dnaK-grpE-dnaJ-hspR
  Site: TTGAGTCAGACACACTCAA at -108 (score 6)
  dnaK (CORAM0001_1650): Chaperone protein DnaK
  grpE (CORAM0001_1651): Heat shock protein GrpE
  dnaJ (CORAM0001_1652): Chaperone protein DnaJ
  hspR (CORAM0001_1653): Heat shock response transcriptional regulator HspR, MerR family
Operon clpB
  Sites: TTGAGTGGAACAGGCTCAA at -74 (score 6.7); TTGAGTCAAAGGGGCGCAA at -22 (score 5.1)
  clpB (CORAM0001_1383): ATP-dependent chaperone ClpB

Biological process: Heat shock response
Effector: Heat shock
Regulator family: MerR
Regulator locus tag: CORAM0001_1653
Regulog: HspR - Corynebacteriaceae
